Regulatory mechanism of expression of DNA damage response genes by the checkpoint pathway
Unique molecular mechanisms for maintenance and alteration of genetic information in the budding yeast Saccharomyces cerevisiae. Sayoko Ito-Harashima, et al. Genes Environ. 2017;39:28. PMC5709847, F2

Regulatory mechanism of expression of DNA damage response genes by the checkpoint pathway. Upon the phosphorylation of Dun1p by the checkpoint pathway, Crt1p in the repressor complex bound to the promoter region of damage-inducible genes is phosphorylated. This leads to the dissociation of the repressor complex from the promoter to induce the expression of target genes

Possible Homo sapiens genes, matched automatically to the figure's text: RNR4, RNR3, MT-RNR2, RNR2
